A simplified diagram of the inflammatory pathway and its mediators
Nonsteroidal Anti-Inflammatory Drugs (NSAIDs): Progress in Small Molecule Drug Development. Praveen P. N. Rao, et al. Pharmaceuticals (Basel). 2010 May;3(5):1530-1549. PMC4033995, F2
